biotin biosynthesis from 8-amino-7-oxononanoate III (MetaCyc pathway; reactions matched in BKMS-react)

1. (8S)-8-amino-7-oxononanoate + [protein]-L-lysine + NADPH = [protein]-N6-[(2S,3R)-2-amino-8-carboxyoctan-3-yl]-L-lysine + H2O + NADP+
   enzyme: 8-amino-7-oxononanoate carboxylating dehydrogenase (EC 2.6.1.121); no enzyme assigned
   note: natural substrates, protein
   ids: MetaCyc RXN-21307; BRENDA BR53367
2. (8S)-8-amino-7-oxononanoate + [protein]-L-lysine + NADH = [protein]-N6-[(2S,3R)-2-amino-8-carboxyoctan-3-yl]-L-lysine + H2O + NAD+
   enzyme: no enzyme assigned; 8-amino-7-oxononanoate carboxylating dehydrogenase (EC 2.6.1.121)
   note: natural substrates, protein
   ids: MetaCyc RXN-21307_WOP; BRENDA BR53367_WOP
3. S-adenosyl-L-methionine + sulfurated [sulfur carrier] + dethiobiotin + reduced [2Fe-2S] ferredoxin + H+ = unsulfurated [sulfur carrier] + 4,5-secobiotin + 5'-deoxyadenosine + L-methionine + oxidized [2Fe-2S] ferredoxin
   enzyme: no enzyme assigned
   note: natural substrates, generic, protein
   ids: MetaCyc RXN-17472
4. S-adenosyl-L-methionine + 4,5-secobiotin = biotin + 5'-deoxyadenosine + L-methionine + H+
   enzyme: no enzyme assigned
   note: natural substrates
   ids: MetaCyc RXN-17473
5. [protein]-N6-[(2S,3R)-2-amino-8-carboxyoctan-3-yl]-L-lysine + CO2 + H2O + NADP+ + H+ = (7R,8S)-8-amino-7-(carboxyamino)nonanoate + [protein]-(S)-2-amino-6-oxohexanoate + NADPH + H+
   enzyme: 8-amino-7-oxononanoate carboxylating dehydrogenase (EC 2.6.1.121); no enzyme assigned
   note: natural substrates, protein
   ids: MetaCyc RXN-21309; BRENDA BR53368
6. [protein]-N6-[(2S,3R)-2-amino-8-carboxyoctan-3-yl]-L-lysine + CO2 + H2O + NAD+ + H+ = (7R,8S)-8-amino-7-(carboxyamino)nonanoate + [protein]-(S)-2-amino-6-oxohexanoate + NADH + H+
   enzyme: no enzyme assigned; 8-amino-7-oxononanoate carboxylating dehydrogenase (EC 2.6.1.121)
   note: natural substrates, protein
   ids: MetaCyc RXN-21309_WOP; BRENDA BR53368_WOP
7. (7R,8S)-8-amino-7-(carboxyamino)nonanoate + ATP = dethiobiotin + phosphate + ADP + H+
   enzyme: no enzyme assigned
   note: natural substrates
   ids: MetaCyc RXN1ZN3-10
Gene names in square brackets are Swiss-Prot proteins with that EC number.